KERA (keratocan)
Signalling relations curated in SPIKE. Organism: Homo sapiens.

- Interacts with: PPP3CA [PMID 8524402]